ZFP36L1 (zinc finger protein 36, C3H type-like 1)
Signalling relations curated in SPIKE. Organism: Homo sapiens.

Upstream: AKT1 inhibits (-) ZFP36L1 by mrna stability [Benjamin 2006, PMID 17030608]
Interacts with: MAPK14 (IP) [PMID 16189514]; HNF1B [PMID 18418350]; PAFAH1B2 (IP) [PMID 16169070]